microRNAs in Cancer Cell Response to Ionizing Radiation
microRNAs in Cancer Cell Response to Ionizing Radiation. Jennifer R. Czochor, et al. Antioxid Redox Signal. 2014 Jul 10;21(2):293-312. PMC4066235, FIG. 3.

PI3K/AKT and MAPK signal transduction pathway activation in response to IR. IR activates the EGFR family of RTKs, which triggers both PI3K/AKT and MAPK signaling. On the left, activation of RAS by the RTK leads to activation of RAF-1. Active RAF-1 initiates a cascade of phosphorylation-dependent activation, first of MEK1/2 followed by ERK1/2. ERK1/2 activation results in the activation of p90rsk, which promotes the transcription of anti-apoptotic factors, including miRNAs such as miR-21. Importantly, miR-21 targets PTEN, which inhibits the PI3K/AKT pathway, promoting PI3K/AKT signaling. On the right, the RTK activates PI3K, which, in turn, phosphorylates AKT. Activated AKT promotes the transcription of anti-apoptotic factors and inhibits the transcription of pro-apoptotic factors. miRNA regulation of the FOXO proteins is shown. Other members of the apoptotic pathway will be discussed later in . miRNA regulation is extensive in both these pathways. miRNAs that have been bolded indicate miRNAs which have multiple targets in the same pathway. Additional underlining identifies miRNAs that are involved in almost every pathway of the DDR. Dotted arrow indicates potential for a positive feedback loop. ERK1/2, extracellular signal-regulated kinase 1/2; MAPK, mitogen-activated protein kinase; MEK1/2, MAPK kinase 1/2; PI3K, phosphoinositide 3-kinase; PTEN, phosphatase and tensin homolog; RAS; RTK, receptor tyrosine kinase.

Text mining of the figure suggests these Homo sapiens genes: EGFR, PTEN, MIR497, PDK1, MCL1, BAX, MIR494
